alpha-D-GalNAc-(1->3)-[alpha-L-Fuc-(1->2)]-beta-D-Gal-(1->4)-beta-D-GlcNAc-(1->3)-beta-D-Gal-(1->4)-beta-D-GlcNAc-(1->3)-beta-D-Gal-(1->4)-beta-D-Glc-(1->1')-Cer (Homo sapiens): relations recorded in Recon X
These relations were computed from reaction records, so a cited paper may support only one of the underlying steps.

alpha-D-GalNAc-(1->3)-[alpha-L-Fuc-(1->2)]-beta-D-Gal-(1->4)-beta-D-GlcNAc-(1->3)-beta-D-Gal-(1->4)-beta-D-GlcNAc-(1->3)-beta-D-Gal-(1->4)-beta-D-Glc-(1->1')-Cer is produced from UDP-N-acetyl-D-galactosamine(2-) [PMID 2121736, 11421346, 12198488]; alpha-L-Fuc-(1->2)-beta-D-Gal-(1->4)-beta-D-GlcNAc-(1->3)-beta-D-Gal-(1->4)-beta-D-GlcNAc-(1->3)-beta-D-Gal-(1->4)-beta-D-Glc-(1->1')-Cer [PMID 2121736, 11421346, 12198488].
alpha-D-GalNAc-(1->3)-[alpha-L-Fuc-(1->2)]-beta-D-Gal-(1->4)-beta-D-GlcNAc-(1->3)-beta-D-Gal-(1->4)-beta-D-GlcNAc-(1->3)-beta-D-Gal-(1->4)-beta-D-Glc-(1->1')-Cer is used to produce UDP(3-) [PMID 10072769].
alpha-D-GalNAc-(1->3)-[alpha-L-Fuc-(1->2)]-beta-D-Gal-(1->4)-beta-D-GlcNAc-(1->3)-beta-D-Gal-(1->4)-beta-D-GlcNAc-(1->3)-beta-D-Gal-(1->4)-beta-D-Glc-(1->1')-Cer reacts with UDP-D-galactose(2-) [PMID 10072769].